MNXR159653: Galactolipid acylhydrolase (MGDG)(18:1(9Z)/16:0)

Reaction: hexadecanoate + Galactosylglycerol + (9Z)-octadecenoate = Monogalactosyldiacylglycerol (1-(9Z)-octadecenoyl,2-hexadecanoyl, 18:1(9Z)/16:0) + 2 H2O
Not balanced or not checked.
Compounds:
- hexadecanoate (MNXM108; chebi:7896), C16H31O2, charge -1, SMILES CCCCCCCCCCCCCCCC(=O)[O-]
- Galactosylglycerol (MNXM1102734; biggM:ggl)
- (9Z)-octadecenoate (MNXM1364393; chebi:30823), C18H33O2, charge -1, SMILES CCCCCCCC/C=C\CCCCCCCC(=O)[O-]
- Monogalactosyldiacylglycerol (1-(9Z)-octadecenoyl,2-hexadecanoyl, 18:1(9Z)/16:0) (MNXM146593; biggM:mgdg1819Z160)
- H2O (WATER; mnx:WATER), H2O, charge 0, SMILES [H]O[H]

The same reaction in each source database:
- BiGG MGDGH_OLE_PALM_h (Galactolipid acylhydrolase (MGDG)(18:1(9Z)/16:0)): Galactosylglycerol C9H18O8 + 2 H+ + Hexadecanoate (n-C16:0) + Octadecenoate (n-C18:1) = 2 H2O H2O + Monogalactosyldiacylglycerol (1-(9Z)-octadecenoyl,2-hexadecanoyl, 18:1(9Z)/16:0)
